Reaction: chlordecone-alcohol:NADP+ 2-oxidoreductase
KEGG reaction R03716

Equation
Chlordecone alcohol + NADP+ <=> Chlordecone + NADPH + H+

Compounds
NADPH (C00005, C21H30N7O17P3)
NADP+ (C00006, C21H29N7O17P3)
H+ (C00080, H)
Chlordecone (C01792, C10Cl10O)
Chlordecone alcohol (C02817, C10H2Cl10O)

Substrate-product pairs
NADPH / NADP+ (RC00001)
Chlordecone / Chlordecone alcohol (RC00985)

Enzymes
chlordecone reductase (EC 1.1.1.225)

Cross-references
RHEA: 14404
